CRYGD (Homo sapiens): relations recorded in Comparative Toxicogenomics Database
Pathway Commons computed the links between genes from records about chemicals. Many just mean that two genes share a chemical or a treatment in the cited papers.

CRYGD is affected by CGP 52608 [PMID 28238834]; TCEP [PMID 30242128]; acrylamide [PMID 32763439]; benzo[a]pyrene [PMID 27901495]; ethylparaben [PMID 37690743]; glutathione disulfide [PMID 30242128]; tebuconazole [PMID 30458266].
CRYGD is in a complex with RORA.